Atg14 (MGI:MGI:1261775)
GO-CAM causal activity model. Organism: Mus musculus.

Annotated activities:
- Atg14 acts causally upstream of or within endosome to lysosome transport [sequence orthology: PMID 22797916]
- Atg14 acts causally upstream of or within regulation of triglyceride metabolic process [mutant phenotype: PMID 22992773]
- Atg14 has protein binding; input Snapin [physical interaction: PMID 22797916]
- Atg14 has protein binding; input Becn1 [physical interaction: PMID 27994061]
Other statements:
- Atg14 (located in mitochondria-associated endoplasmic reticulum membrane contact site) [direct assay: PMID 23455425]
- Atg14 (located in phagocytic vesicle) [direct assay: PMID 22493499]